Air Pollutants (part 65 of 72)
Homo sapiens, Comparative Toxicogenomics Database, MeSH D000393

- [Smoke results in increased abundance of Air Pollutants] which results in decreased expression of UBE2M mRNA (PMID 38245732)
- [Air Pollutants results in increased abundance of Particulate Matter] which results in decreased expression of UBE2N mRNA (PMID 37586242)
- [Air Pollutants results in increased abundance of Particulate Matter] which results in decreased expression of UBE2NL mRNA (PMID 37586242)
- [Smoke results in increased abundance of Air Pollutants] which results in decreased expression of UBE2Q1 mRNA (PMID 38245732)
- [Air Pollutants results in increased abundance of Particulate Matter] which results in decreased expression of UBE2Q2 mRNA (PMID 37586242)
- [Air Pollutants results in increased abundance of Particulate Matter] which results in decreased expression of UBE2R2 mRNA (PMID 37586242)
- [Air Pollutants results in increased abundance of Ozone] which affects the expression of UBE2S mRNA (PMID 35430440)
- [Air Pollutants results in increased abundance of Particulate Matter] which results in decreased expression of UBE2T mRNA (PMID 37586242)
- [Air Pollutants results in increased abundance of [Acrolein co-treated with methacrylaldehyde co-treated with alpha-pinene co-treated with Ozone]] which results in decreased expression of UBE2V1 mRNA (PMID 32699268)
- [Air Pollutants results in increased abundance of Ozone] which affects the expression of UBE2V1 mRNA (PMID 35430440)
- [Air Pollutants results in increased abundance of Particulate Matter] which results in decreased expression of UBE2V2 mRNA (PMID 37586242)
- [Air Pollutants results in increased abundance of Particulate Matter] which affects the methylation of and affects the expression of UBE2W mRNA (PMID 33212358)
- [Air Pollutants results in increased abundance of [Acrolein co-treated with methacrylaldehyde co-treated with alpha-pinene co-treated with Ozone]] which results in decreased expression of UBE3A mRNA (PMID 32699268)
- [Air Pollutants results in increased abundance of Particulate Matter] which results in decreased expression of UBE4A mRNA (PMID 37586242)
- [Air Pollutants results in increased abundance of [Acrolein co-treated with methacrylaldehyde co-treated with alpha-pinene co-treated with Ozone]] which results in increased oxidation of UBFD1 mRNA (PMID 32699268)
- [Air Pollutants results in increased abundance of Particulate Matter] which results in decreased expression of UBFD1 mRNA (PMID 37586242)
- [Air Pollutants results in increased abundance of Particulate Matter] which results in decreased expression of UBL3 mRNA (PMID 37586242)
- [Air Pollutants results in increased abundance of Particulate Matter] which results in decreased expression of UBL4A mRNA (PMID 38200189)
- [Air Pollutants results in increased abundance of Particulate Matter] which results in decreased expression of UBLCP1 mRNA (PMID 37586242)
- [Air Pollutants results in increased abundance of [Acrolein co-treated with methacrylaldehyde co-treated with alpha-pinene co-treated with Ozone]] which results in decreased expression of UBN1 mRNA (PMID 32699268)
- [Air Pollutants results in increased abundance of Ozone] which affects the expression of UBN1 mRNA (PMID 35430440)
- [Air Pollutants results in increased abundance of Ozone] which affects the expression of UBOX5 mRNA (PMID 35430440)
- [Air Pollutants results in increased abundance of [Acrolein co-treated with methacrylaldehyde co-treated with alpha-pinene co-treated with Ozone]] which results in increased oxidation of UBP1 mRNA (PMID 32699268)
- [Air Pollutants results in increased abundance of Ozone] which affects the expression of UBP1 mRNA (PMID 35430440)
- [Air Pollutants results in increased abundance of Particulate Matter] which results in decreased expression of UBP1 mRNA (PMID 37586242)
- [Air Pollutants results in increased abundance of Particulate Matter] which results in increased expression of UBQLN1 mRNA (PMID 34015297)
- [Air Pollutants results in increased abundance of Particulate Matter] which results in decreased expression of UBQLN1-AS1 mRNA (PMID 38156290)
- [Air Pollutants results in increased abundance of Particulate Matter] which results in decreased expression of UBQLN2 mRNA (PMID 37586242)
- [Air Pollutants results in increased abundance of Particulate Matter] which results in decreased expression of UBR1 mRNA (PMID 37586242)
- [Air Pollutants results in increased abundance of Ozone] which affects the expression of UBR3 mRNA (PMID 35430440)
- [Air Pollutants results in increased abundance of Particulate Matter] which results in decreased expression of UBR7 mRNA (PMID 37586242)
- [Air Pollutants results in increased abundance of Ozone] which affects the expression of UBTD1 mRNA (PMID 35430440)
- [Air Pollutants results in increased abundance of Particulate Matter] which results in decreased expression of UBTD2 mRNA (PMID 37586242)
- [Air Pollutants results in increased abundance of Ozone] which affects the expression of UBXN1 mRNA (PMID 35430440)
- [Air Pollutants results in increased abundance of Particulate Matter] which results in increased expression of UBXN1 mRNA (PMID 34015297)
- [Smoke results in increased abundance of Air Pollutants] which results in increased expression of UBXN10 mRNA (PMID 38245732)
- [Air Pollutants results in increased abundance of Particulate Matter analog] which results in decreased expression of UBXN11 mRNA (PMID 38156290)
- [Air Pollutants results in increased abundance of Particulate Matter] which results in increased expression of UBXN11 mRNA (PMID 37586242)
- [Smoke results in increased abundance of Air Pollutants] which results in increased expression of UBXN11 mRNA (PMID 38245732)
- [Smoke results in increased abundance of Air Pollutants] which results in increased expression of UBXN6 mRNA (PMID 38245732)
- [Air Pollutants results in increased abundance of Particulate Matter] which results in decreased expression of UBXN8 mRNA (PMID 37586242)
- [Air Pollutants results in increased abundance of Particulate Matter analog] which results in decreased expression of UCA1 mRNA (PMID 38156290)
- [Air Pollutants results in increased abundance of Particulate Matter] which results in decreased expression of UCA1 mRNA (PMID 38156290)
- [Air Pollutants results in increased abundance of Particulate Matter analog] which results in increased expression of UCHL1 mRNA (PMID 38156290)
- [Air Pollutants results in increased abundance of Particulate Matter] which results in increased expression of UCHL1 mRNA (PMID 38156290)
- [Air Pollutants results in increased abundance of Nitrogen Dioxide] which affects the methylation of UCN gene (PMID 38723642)
- [Air Pollutants results in increased abundance of Particulate Matter] which affects the methylation of UCN gene (PMID 38723642)
- [Air Pollutants results in increased abundance of Particulate Matter] which results in increased expression of UCN mRNA (PMID 37586242)
- [Air Pollutants results in increased abundance of Particulate Matter] which results in increased expression of UCN3 mRNA (PMID 37586242)
- [Air Pollutants results in increased abundance of Particulate Matter] which results in increased expression of UCP2 mRNA (PMID 37586242)
- [Smoke results in increased abundance of Air Pollutants] which results in increased expression of UCP2 mRNA (PMID 38245732)
- [Air Pollutants results in increased abundance of Particulate Matter] which results in decreased expression of UEVLD mRNA (PMID 37586242)
- [Smoke results in increased abundance of Air Pollutants] which results in increased expression of UFC1 mRNA (PMID 38245732)
- [Air Pollutants results in increased abundance of Particulate Matter] which results in increased expression of UFL1 mRNA (PMID 38156290)
- [Air Pollutants results in increased abundance of Particulate Matter] which results in decreased expression of UFSP2 mRNA (PMID 37586242)
- [Air Pollutants results in increased abundance of Particulate Matter] which results in decreased expression of UGCG mRNA (PMID 37586242, 38156290)
- [Air Pollutants results in increased abundance of Particulate Matter] which results in decreased expression of UGDH mRNA (PMID 37586242)
- [Air Pollutants results in increased abundance of Particulate Matter] which results in increased expression of UGDH mRNA (PMID 38156290)
- [Air Pollutants results in increased abundance of [Acrolein co-treated with methacrylaldehyde co-treated with alpha-pinene co-treated with Ozone]] which results in increased expression of UGP2 mRNA (PMID 32699268)
- [Air Pollutants results in increased abundance of Ozone] which affects the expression of UGP2 mRNA (PMID 35430440)
- [Smoke results in increased abundance of Air Pollutants] which results in decreased expression of UGT1A9 mRNA (PMID 38245732)
- [Smoke results in increased abundance of Air Pollutants] which results in increased expression of UGT2A1 mRNA (PMID 38245732)
- [Air Pollutants results in increased abundance of [Acrolein co-treated with methacrylaldehyde co-treated with alpha-pinene co-treated with Ozone]] which results in decreased expression of and results in increased oxidation of UHMK1 mRNA (PMID 32699268)
- [Air Pollutants results in increased abundance of [Acrolein co-treated with methacrylaldehyde co-treated with alpha-pinene co-treated with Ozone]] which results in increased oxidation of UHRF1 mRNA (PMID 32699268)
- [Air Pollutants results in increased abundance of Particulate Matter] which results in decreased expression of UHRF1 mRNA (PMID 37586242)
- [Air Pollutants results in increased abundance of Particulate Matter] which results in decreased expression of UHRF2 mRNA (PMID 37586242)
- [Air Pollutants results in increased abundance of [Acrolein co-treated with methacrylaldehyde co-treated with alpha-pinene co-treated with Ozone]] which results in increased expression of UIMC1 mRNA (PMID 32699268)
- [Air Pollutants results in increased abundance of Ozone] which affects the expression of UIMC1 mRNA (PMID 35430440)
- [Air Pollutants results in increased abundance of Particulate Matter analog] which results in increased expression of ULBP1 mRNA (PMID 38156290)
- [Air Pollutants results in increased abundance of Particulate Matter] which results in increased expression of ULBP1 mRNA (PMID 38156290)
- [Air Pollutants results in increased abundance of Particulate Matter analog] which results in increased expression of ULBP2 mRNA (PMID 38156290)
- [Air Pollutants results in increased abundance of Particulate Matter] which results in increased expression of ULBP2 mRNA (PMID 38156290)
- [Air Pollutants results in increased abundance of Ozone] which affects the expression of ULK1 mRNA (PMID 35430440)
- [Air Pollutants results in increased abundance of Ozone] which affects the expression of ULK4 mRNA (PMID 35430440)
- [Smoke results in increased abundance of Air Pollutants] which results in increased expression of ULK4 mRNA (PMID 38245732)
- [Air Pollutants results in increased abundance of Ozone] which affects the expression of UMAD1 mRNA (PMID 35430440)
- [Air Pollutants results in increased abundance of Ozone] which affects the expression of UMODL1 mRNA (PMID 35430440)
- [Smoke results in increased abundance of Air Pollutants] which results in increased expression of UMODL1-AS1 mRNA (PMID 38245732)
- [Air Pollutants results in increased abundance of Particulate Matter] which results in decreased expression of UNC13B mRNA (PMID 37586242)
- [Air Pollutants results in increased abundance of [Acrolein co-treated with methacrylaldehyde co-treated with alpha-pinene co-treated with Ozone]] which results in increased oxidation of UNC13D mRNA (PMID 32699268)
- [Air Pollutants results in increased abundance of Ozone] which affects the expression of UNC13D mRNA (PMID 35430440)
- [Air Pollutants results in increased abundance of Ozone] which affects the expression of UNC50 mRNA (PMID 35430440)
- [Air Pollutants results in increased abundance of Particulate Matter] which results in decreased expression of UNC50 mRNA (PMID 37586242)
- [Air Pollutants results in increased abundance of Particulate Matter] which results in decreased expression of UNC5B mRNA (PMID 38156290)
- [Air Pollutants results in increased abundance of [Acrolein co-treated with methacrylaldehyde co-treated with alpha-pinene co-treated with Ozone]] which results in increased oxidation of UNC5D mRNA (PMID 32699268)
- [Air Pollutants results in increased abundance of Particulate Matter analog] which results in decreased expression of UNC93B1 mRNA (PMID 38156290)
- [Air Pollutants results in increased abundance of Particulate Matter] which results in decreased expression of UNC93B1 mRNA (PMID 38156290)
- [Air Pollutants results in increased abundance of Particulate Matter] which results in increased expression of UNC93B1 mRNA (PMID 37586242)
- [Air Pollutants results in increased abundance of Ozone] which affects the expression of UNKL mRNA (PMID 35430440)
- [Air Pollutants results in increased abundance of Particulate Matter] which results in increased expression of UNKL mRNA (PMID 35653832)
- [Air Pollutants results in increased abundance of Ozone] which affects the expression of UPF1 mRNA (PMID 35430440)
- [[Coal results in increased abundance of Smoke] which results in increased abundance of Air Pollutants] which results in decreased expression of UPF3B mRNA (PMID 26468118)
- [Air Pollutants results in increased abundance of Ozone] which affects the expression of UPK3B mRNA (PMID 35430440)
- [Air Pollutants results in increased abundance of Particulate Matter] which results in increased expression of UPK3B mRNA (PMID 37586242)
- [Smoke results in increased abundance of Air Pollutants] which results in increased expression of UPK3BL1 mRNA (PMID 38245732)
- [Air Pollutants results in increased abundance of Particulate Matter analog] which results in increased expression of UPP1 mRNA (PMID 38156290)
- [Air Pollutants results in increased abundance of Particulate Matter] which results in increased expression of UPP1 mRNA (PMID 38156290)
- [Air Pollutants results in increased abundance of [Acrolein co-treated with methacrylaldehyde co-treated with alpha-pinene co-treated with Ozone]] which results in increased oxidation of UPRT mRNA (PMID 32699268)
- [Air Pollutants results in increased abundance of Particulate Matter] which results in decreased expression of UPRT mRNA (PMID 37586242)
- [Air Pollutants results in increased abundance of Ozone] which affects the expression of UQCC1 mRNA (PMID 35430440)
- [Air Pollutants results in increased abundance of Particulate Matter] which results in decreased expression of UQCC4 mRNA (PMID 37586242)
- [Air Pollutants results in increased abundance of Particulate Matter] which results in decreased expression of UQCR10 mRNA (PMID 37586242, 38156290)
- [Air Pollutants results in increased abundance of [Acrolein co-treated with methacrylaldehyde co-treated with alpha-pinene co-treated with Ozone]] which results in increased oxidation of UQCRC1 mRNA (PMID 32699268)
- [Air Pollutants results in increased abundance of [Acrolein co-treated with methacrylaldehyde co-treated with alpha-pinene co-treated with Ozone]] which results in increased oxidation of UQCRC2 mRNA (PMID 32699268)
- [Air Pollutants results in increased abundance of Ozone] which affects the expression of UQCRC2 mRNA (PMID 35430440)
- [Air Pollutants results in increased abundance of Particulate Matter] which results in decreased expression of UQCRFS1 mRNA (PMID 37586242)
- [Air Pollutants results in increased abundance of Particulate Matter] which results in decreased expression of UQCRQ mRNA (PMID 37586242)
- [Air Pollutants results in increased abundance of Particulate Matter] which results in decreased expression of URB2 mRNA (PMID 37586242)
- [Smoke results in increased abundance of Air Pollutants] which results in increased expression of URM1 mRNA (PMID 38245732)
- [Air Pollutants results in increased abundance of Particulate Matter] which results in decreased expression of UROD mRNA (PMID 37586242)
- [Air Pollutants results in increased abundance of Particulate Matter] which results in increased expression of USHBP1 mRNA (PMID 37586242)
- [Air Pollutants results in increased abundance of Particulate Matter] which results in increased expression of USO1 mRNA (PMID 38156290)
- [Air Pollutants results in increased abundance of Particulate Matter] which results in decreased expression of USP1 mRNA (PMID 37586242)
- [Smoke results in increased abundance of Air Pollutants] which results in increased expression of USP10 mRNA (PMID 38245732)
- [Air Pollutants results in increased abundance of [Acrolein co-treated with methacrylaldehyde co-treated with alpha-pinene co-treated with Ozone]] which results in increased oxidation of USP11 mRNA (PMID 32699268)
- [Smoke results in increased abundance of Air Pollutants] which results in increased expression of USP11 mRNA (PMID 38245732)
- [Air Pollutants results in increased abundance of Particulate Matter] which results in decreased expression of USP16 mRNA (PMID 37586242)
- [Air Pollutants results in increased abundance of [Acrolein co-treated with methacrylaldehyde co-treated with alpha-pinene co-treated with Ozone]] which results in decreased expression of and results in increased oxidation of USP19 mRNA (PMID 32699268)
- [Air Pollutants results in increased abundance of Ozone] which affects the expression of USP19 mRNA (PMID 35430440)
- [Air Pollutants results in increased abundance of Particulate Matter analog] which results in decreased expression of USP2 mRNA (PMID 38156290)
- [Air Pollutants results in increased abundance of Particulate Matter] which results in decreased expression of USP2 mRNA (PMID 38156290)
- [Smoke results in increased abundance of Air Pollutants] which results in increased expression of USP2 mRNA (PMID 38245732)
- [Air Pollutants results in increased abundance of [Acrolein co-treated with methacrylaldehyde co-treated with alpha-pinene co-treated with Ozone]] which results in increased oxidation of USP21 mRNA (PMID 32699268)
- [Air Pollutants results in increased abundance of [Acrolein co-treated with methacrylaldehyde co-treated with alpha-pinene co-treated with Ozone]] which results in decreased expression of and results in increased oxidation of USP22 mRNA (PMID 32699268)
- [Air Pollutants results in increased abundance of [Acrolein co-treated with methacrylaldehyde co-treated with alpha-pinene co-treated with Ozone]] which results in increased oxidation of USP25 mRNA (PMID 32699268)
- [Air Pollutants results in increased abundance of Ozone] which affects the expression of USP3 mRNA (PMID 35430440)
- [Air Pollutants results in increased abundance of Particulate Matter] which results in decreased expression of USP3 mRNA (PMID 37586242)
- [Smoke results in increased abundance of Air Pollutants] which results in decreased expression of USP30-AS1 mRNA (PMID 38245732)
- USP35 gene SNP affects the susceptibility to [Air Pollutants results in increased abundance of Nitrogen Oxides] (PMID 38970158)
- USP35 gene SNP affects the susceptibility to [Air Pollutants results in increased abundance of Particulate Matter] (PMID 38970158)
- [Air Pollutants results in increased abundance of Particulate Matter] which results in increased expression of USP36 mRNA (PMID 38156290)
- [Smoke results in increased abundance of Air Pollutants] which results in increased expression of USP36 mRNA (PMID 38245732)
- [Air Pollutants results in increased abundance of Particulate Matter] which results in increased expression of USP37 mRNA (PMID 38156290)
- [Air Pollutants results in increased abundance of Particulate Matter] which results in decreased expression of USP38 mRNA (PMID 37586242)
- [Air Pollutants results in increased abundance of [Acrolein co-treated with methacrylaldehyde co-treated with alpha-pinene co-treated with Ozone]] which results in increased oxidation of USP39 mRNA (PMID 32699268)
- [Air Pollutants results in increased abundance of [Acrolein co-treated with methacrylaldehyde co-treated with alpha-pinene co-treated with Ozone]] which results in increased oxidation of USP40 mRNA (PMID 32699268)
- [Air Pollutants results in increased abundance of Particulate Matter analog] which results in decreased expression of USP43 mRNA (PMID 38156290)
- [Air Pollutants results in increased abundance of Particulate Matter] which results in decreased expression of USP43 mRNA (PMID 38156290)
- [Air Pollutants results in increased abundance of [Acrolein co-treated with methacrylaldehyde co-treated with alpha-pinene co-treated with Ozone]] which results in increased oxidation of USP45 mRNA (PMID 32699268)
- [Air Pollutants results in increased abundance of Particulate Matter] which results in decreased expression of USP45 mRNA (PMID 37586242)
- [Smoke results in increased abundance of Air Pollutants] which results in increased expression of USP45 mRNA (PMID 38245732)
- [Air Pollutants results in increased abundance of Particulate Matter] which results in decreased expression of USP46 mRNA (PMID 37586242)
- [Air Pollutants results in increased abundance of Ozone] which affects the expression of USP5 mRNA (PMID 35430440)
- [Air Pollutants results in increased abundance of Particulate Matter] which results in decreased expression of USP5 mRNA (PMID 38156290)
- [Air Pollutants results in increased abundance of Particulate Matter] which results in decreased expression of USP8 mRNA (PMID 37586242)
- [Air Pollutants results in increased abundance of Particulate Matter] which results in decreased expression of UST mRNA (PMID 38156290)
- [Air Pollutants results in increased abundance of Ozone] which affects the expression of UTP11 mRNA (PMID 35430440)
- [Air Pollutants results in increased abundance of [Acrolein co-treated with methacrylaldehyde co-treated with alpha-pinene co-treated with Ozone]] which results in increased oxidation of UTP14C mRNA (PMID 32699268)
- [Air Pollutants results in increased abundance of Particulate Matter] which results in decreased expression of UTP18 mRNA (PMID 37586242)
- [Air Pollutants results in increased abundance of Particulate Matter] which results in increased expression of UTP18 mRNA (PMID 34015297)
- [Air Pollutants results in increased abundance of Particulate Matter] which results in decreased expression of UTP20 mRNA (PMID 37586242)
- [Air Pollutants results in increased abundance of Particulate Matter] which results in decreased expression of UTP25 mRNA (PMID 37586242)
- [Air Pollutants results in increased abundance of Particulate Matter] which results in decreased expression of UTP3 mRNA (PMID 37586242)
- [Air Pollutants results in increased abundance of Particulate Matter] which results in increased expression of UTP4 mRNA (PMID 38156290)
- [Air Pollutants results in increased abundance of Ozone] which affects the expression of UTRN mRNA (PMID 35430440)
- [Air Pollutants results in increased abundance of Particulate Matter] which results in increased expression of UTRN mRNA (PMID 37586242)
- [Air Pollutants results in increased abundance of Particulate Matter] which results in increased expression of UTS2R mRNA (PMID 37586242)
- [Air Pollutants results in increased abundance of Ozone] which affects the expression of UVSSA mRNA (PMID 35430440)
- [Air Pollutants results in increased abundance of Particulate Matter] which results in increased expression of UVSSA mRNA (PMID 35653832)
- [Air Pollutants results in increased abundance of Particulate Matter] which results in decreased expression of UXS1 mRNA (PMID 37586242)
- [Air Pollutants results in increased abundance of Particulate Matter] which results in decreased expression of UXT mRNA (PMID 37586242)
- [Smoke results in increased abundance of Air Pollutants] which results in increased expression of UXT mRNA (PMID 38245732)
- [Air Pollutants results in increased abundance of Particulate Matter] which results in increased expression of VAMP2 mRNA (PMID 37586242)
- [Air Pollutants results in increased abundance of Particulate Matter] which results in decreased expression of VAMP4 mRNA (PMID 37586242)
- [[Coal results in increased abundance of Smoke] which results in increased abundance of Air Pollutants] which results in decreased expression of VAMP4 mRNA (PMID 26468118)
- [Air Pollutants results in increased abundance of Particulate Matter] which results in decreased expression of VAMP7 mRNA (PMID 37586242)
- [Air Pollutants results in increased abundance of Particulate Matter] which results in decreased expression of VAMP8 mRNA (PMID 38156290)
- [Air Pollutants results in increased abundance of [Acrolein co-treated with methacrylaldehyde co-treated with alpha-pinene co-treated with Ozone]] which results in decreased expression of VANGL1 mRNA (PMID 32699268)
- [Air Pollutants results in increased abundance of Particulate Matter] which results in decreased expression of VANGL1 mRNA (PMID 37586242)
- [Air Pollutants results in increased abundance of Particulate Matter] which results in increased expression of VANGL2 mRNA (PMID 37586242)
- [Air Pollutants results in increased abundance of [Acrolein co-treated with methacrylaldehyde co-treated with alpha-pinene co-treated with Ozone]] which results in decreased expression of VAPA mRNA (PMID 32699268)
- [Air Pollutants results in increased abundance of Particulate Matter] which results in increased expression of VASH1 mRNA (PMID 37586242)
- [Air Pollutants results in increased abundance of Particulate Matter] which results in increased expression of VASH1-AS1 mRNA (PMID 37586242)
- [Air Pollutants results in increased abundance of [Acrolein co-treated with methacrylaldehyde co-treated with alpha-pinene co-treated with Ozone]] which results in increased oxidation of VAT1 mRNA (PMID 32699268)
- [Air Pollutants results in increased abundance of Particulate Matter] which results in decreased expression of VAT1L mRNA (PMID 37586242)
- [Air Pollutants results in increased abundance of Ozone] which affects the expression of VAV3 mRNA (PMID 35430440)
- [Air Pollutants results in increased abundance of Particulate Matter analog] which results in decreased expression of VAV3 mRNA (PMID 38156290)
- [Air Pollutants results in increased abundance of Particulate Matter] which results in decreased expression of VAV3 mRNA (PMID 38156290)
- [Air Pollutants results in increased abundance of Particulate Matter] which results in decreased expression of VBP1 mRNA (PMID 37586242)
- [Air Pollutants results in increased abundance of Particulate Matter] which results in decreased expression of VCAN mRNA (PMID 38156290)
- [Air Pollutants results in increased abundance of [Acrolein co-treated with methacrylaldehyde co-treated with alpha-pinene co-treated with Ozone]] which results in increased expression of VCF1 mRNA (PMID 32699268)
- [Air Pollutants results in increased abundance of [Acrolein co-treated with methacrylaldehyde co-treated with alpha-pinene co-treated with Ozone]] which results in increased expression of VCL mRNA (PMID 32699268)
- [Air Pollutants results in increased abundance of Particulate Matter] which results in decreased expression of VCL mRNA (PMID 38156290)
- [Air Pollutants results in increased abundance of Particulate Matter] which results in decreased expression of VCP mRNA (PMID 37586242)
- [Smoke results in increased abundance of Air Pollutants] which results in increased expression of VCP mRNA (PMID 38245732)
- [Air Pollutants results in increased abundance of Ozone] which affects the expression of VCPKMT mRNA (PMID 35430440)
- [Air Pollutants results in increased abundance of Particulate Matter] which results in increased expression of VCX2 mRNA (PMID 37586242)
- [Air Pollutants results in increased abundance of Particulate Matter] which results in decreased expression of VDAC2 mRNA (PMID 37586242)
- [Air Pollutants results in increased abundance of Particulate Matter] which results in decreased expression of VDAC3 mRNA (PMID 37586242)
- [Air Pollutants results in increased abundance of [Acrolein co-treated with methacrylaldehyde co-treated with alpha-pinene co-treated with Ozone]] which results in decreased expression of VEGFA mRNA (PMID 32699268)
- [Air Pollutants results in increased abundance of Particulate Matter analog] which results in increased expression of VEGFA mRNA (PMID 38156290)
- [Air Pollutants results in increased abundance of Particulate Matter] which results in increased expression of VEGFA mRNA (PMID 36442402, 37586242, 38156290)
- [Air Pollutants results in increased abundance of Particulate Matter] which results in decreased expression of VEGFC mRNA (PMID 37586242)
- [Air Pollutants results in increased abundance of Particulate Matter] which results in decreased methylation of VEGFC gene (PMID 36442402)
- [Air Pollutants results in increased abundance of Ozone] which affects the expression of VENTX mRNA (PMID 35430440)
- [Air Pollutants results in increased abundance of Ozone] which affects the expression of VEZF1 mRNA (PMID 35430440)
- [Air Pollutants results in increased abundance of Particulate Matter] which results in decreased expression of VEZF1 mRNA (PMID 37586242)
- [Air Pollutants results in increased abundance of Particulate Matter] which results in decreased expression of VEZT mRNA (PMID 37586242)
- [Air Pollutants results in increased abundance of Particulate Matter] which results in increased expression of VGF mRNA (PMID 38156290)
- [Air Pollutants results in increased abundance of Particulate Matter] which results in decreased expression of VGLL1 mRNA (PMID 38156290)
- [Smoke results in increased abundance of Air Pollutants] which results in decreased expression of VGLL1 mRNA (PMID 38245732)
- [Air Pollutants results in increased abundance of Particulate Matter analog] which results in decreased expression of VGLL3 mRNA (PMID 38156290)
- [Air Pollutants results in increased abundance of Particulate Matter] which results in decreased expression of VGLL3 mRNA (PMID 37586242)
